4-tert-octylphenol
Carassius auratus, Comparative Toxicogenomics Database, MeSH C105260

4-tert-octylphenol results in increased activity of protein:
- ESR1 (PMID 18980245)
